Pathway figure: CDK4/6, PARP and PI3K pathways inhibition by SMIs.(a) Inhibition of CDK4/6 by SMIs (e.g
Paper: Inhibitors targeting CDK4/6, PARP and PI3K in breast cancer: a review. Siti Muhamad Nur Husna, et al. Ther Adv Med Oncol. 2018;10:1758835918808509. PMC6236629, F2
Automatic matches of the figure's words to Mus musculus gene names (unchecked): Cdk4, Cdk6, Brca2, Brca1

Caption: CDK4/6, PARP and PI3K pathways inhibition by SMIs.(a) Inhibition of CDK4/6 by SMIs (e.g. palbociclib, ribociclib and abemaciclib) through interaction with CDK4/6 and cyclin D1 activities are inhibited and hence suppressing phosphorylation of Rb, where E2F remains bound as an inactive complex and unable to activate the expression of genes that favor cell cycle progression. (b) The single-strand break in DNA recruits the PARP enzyme for DNA repair, and failure in repair can result in double-strand breaks during DNA replication. Thus, PARP inhibition by SMIs (e.g. olaparib, veliparib and talazoparib) induces DNA damage (cell death) through synthetic lethality with BRCA1/2-mutated breast cancer cells. (c) Inhibition of the PI3K pathway by SMIs (e.g. buparlisib and alpelisib) blocks the phosphorylation of phosphatidylinositol 4,5-bisphosphate (PIP2) and inhibits its conversion into phosphatidylinositol (3,4,5)-trisphosphate (PIP3), hindering the outcomes of the AKT pathway in protein synthesis and cell growth.Key: direct positive regulation; indirect positive regulation; direct inhibition; inhibited regulation.CDK4/6, cyclin-dependent kinase 4 and 6; PARP, poly (adenosine diphosphate-ribose) polymerase; PI3K, phosphoinositide 3-kinase; SMI, small molecule inhibitor.
